# NanR regulon

Organism: Streptococcus mitis B6
Source: RegPrecise 3
Regulator type: Transcription factor
Regulation mode: repressor
Size: 15 genes in 3 operons
Method: comparative genomics reconstruction; positions are relative to the first gene's start codon

Regulated operons:
- nanR-nanE2-nanA2-nanT-SP_1327-SP_1325-nanK2. Site: TTGGAAACTAGTTTCTAA at -96 (score 5.7). Genes: nanR (smi_0792): Sialic acid utilization transcriptional regulator NanR, RpiR family; nanE2 (smi_0793): N-acetylmannosamine-6-phosphate 2-epimerase (EC 5.1.3.9); nanA2 (smi_0794): N-acetylneuraminate lyase (EC 4.1.3.3); nanT (smi_0795): Predicted sialic acid transporter; SP_1327 (smi_0796): Hypothetical protein; SP_1325 (smi_0797): Predcted oxidoreductase, GFO/IDH/MOCA family; nanK2 (smi_0798): N-acetylmannosamine kinase (EC 2.7.1.60).
- nanA-nanK. Site: TCTGAAACTACTTTCAAG at -160 (score 6.2). Genes: nanA (smi_0608): N-acetylneuraminate lyase (EC 4.1.3.3); nanK (smi_0609): N-acetylmannosamine kinase (EC 2.7.1.60).
- nanE-nanU-nanV-nanW-yjgK-SDEG_1954. Site: TCTGAAACTACTTTCAGA at -135 (score 6.3). Genes: nanE (smi_0602): N-acetylmannosamine-6-phosphate 2-epimerase (EC 5.1.3.9); nanU (smi_0603): Predicted N-acetylneuraminate ABC transporter, substrat-binding protein; nanV (smi_0604): Predicted N-acetylneuraminate ABC transporter, permease protein 1; nanW (smi_0605): Predicted N-acetylneuraminate ABC transporter, permease protein 2; yjgK (smi_0606): Conserved hypothetical protein; SDEG_1954 (smi_0607): Predicted membrane protein.

Biological process: Sialic acid utilization
Effector: N-acetylneuraminic acid
Regulator family: RpiR
Regulator locus tag: smi_0612, smi_0792
Regulog: NanR - Streptococcaceae
